Synthesis: reactions of human microbiome metabolites

Source: MiMeDB, the Microbial Metabolites Database

Reactions (main precursor => main product)
PG(16:1(9Z)/14:0) => Glycerol; enzyme: Cardiolipin synthase A; found in 1 microbe, among them Escherichia coli; source PathBank
PE(14:0/16:1(9Z)) => Ethanolamine; enzyme: Cardiolipin synthase C; found in 1 microbe, among them Escherichia coli; source PathBank
PG(14:0/14:0) => Glycerol; enzyme: Cardiolipin synthase A; found in 1 microbe, among them Escherichia coli; source PathBank
PE(16:0/14:0) => Ethanolamine; enzyme: Cardiolipin synthase C; found in 1 microbe, among them Escherichia coli; source PathBank
PG(14:0/14:0) => Glycerol; enzyme: Cardiolipin synthase A; found in 1 microbe; source PathBank
Glycerol 3-phosphate => Cytidine monophosphate; enzyme: CDP-diacylglycerol--glycerol-3-phosphate 3-phosphatidyltransferase; found in 1 microbe, among them Escherichia coli; source PathBank
PG(16:0/14:0) => Glycerol; enzyme: Cardiolipin synthase A; found in 1 microbe, among them Escherichia coli; source PathBank
PG(14:0/16:0) => Glycerol; enzyme: Cardiolipin synthase A; found in 1 microbe, among them Escherichia coli; source PathBank
PG(14:0/16:1(9Z)) => Glycerol; enzyme: Cardiolipin synthase A; found in 1 microbe, among them Escherichia coli; source PathBank
PG(16:1(9Z)/16:1(9Z)) => Glycerol; enzyme: Cardiolipin synthase A; found in 1 microbe, among them Escherichia coli; source PathBank
PG(18:1(9Z)/18:1(9Z)) => Glycerol; enzyme: Cardiolipin synthase A; found in 1 microbe, among them Escherichia coli; source PathBank
PE(18:1(9Z)/18:1(9Z)) => Ethanolamine; enzyme: Cardiolipin synthase C; found in 1 microbe, among them Escherichia coli; source PathBank
PE(14:0/16:0) => Ethanolamine; enzyme: Cardiolipin synthase C; found in 1 microbe, among them Escherichia coli; source PathBank
PG(12:0/12:0) => Glycerol; enzyme: Cardiolipin synthase A; found in 1 microbe, among them Escherichia coli; source PathBank
PG(16:0/16:0) => Glycerol; enzyme: Cardiolipin synthase A; found in 1 microbe, among them Escherichia coli; source PathBank
PG(10:0/10:0) => Glycerol; enzyme: Cardiolipin synthase A; found in 1 microbe, among them Escherichia coli; source PathBank
PG(19:0/19:0) => Glycerol; enzyme: Cardiolipin synthase A; found in 1 microbe, among them Escherichia coli; source PathBank
PG(14:0/14:0) => Ethanolamine; enzyme: Cardiolipin synthase C; found in 1 microbe, among them Escherichia coli; source PathBank
PG(16:0/16:0) => Ethanolamine; enzyme: Cardiolipin synthase C; found in 1 microbe, among them Escherichia coli; source PathBank
PG(19:0/19:0) => Ethanolamine; enzyme: Cardiolipin synthase C; found in 1 microbe, among them Escherichia coli; source PathBank
PG(18:1(9Z))/16:1(9Z)) => Glycerol; enzyme: Cardiolipin synthase A; found in 1 microbe, among them Escherichia coli; source PathBank
PG(18:2(9Z,12Z)/18:2(9Z,12Z)) => Ethanolamine; enzyme: Cardiolipin synthase C; found in 1 microbe, among them Escherichia coli; source PathBank
PE(16:1(9Z)/18:1(9Z)) => Ethanolamine; enzyme: Cardiolipin synthase C; found in 1 microbe, among them Escherichia coli; source PathBank
PE(18:1(9Z)/16:0) => Ethanolamine; enzyme: Cardiolipin synthase C; found in 1 microbe, among them Escherichia coli; source PathBank
PE(18:1(9Z)/16:1(9Z)) => Ethanolamine; enzyme: Cardiolipin synthase C; found in 1 microbe, among them Escherichia coli; source PathBank
PG(12:0/12:0) => Ethanolamine; enzyme: Cardiolipin synthase C; found in 1 microbe, among them Escherichia coli; source PathBank
PG(19:0/16:1(9Z)) => Glycerol; enzyme: Cardiolipin synthase A; found in 1 microbe, among them Escherichia coli; source PathBank
PE(18:1(11Z)/19:0) => Ethanolamine; enzyme: Cardiolipin synthase C; found in 1 microbe, among them Escherichia coli; source PathBank
PE(19:0/16:1(9Z)) => Ethanolamine; enzyme: Cardiolipin synthase C; found in 1 microbe, among them Escherichia coli; source PathBank
PE(19:0/18:1(11Z)) => Ethanolamine; enzyme: Cardiolipin synthase C; found in 1 microbe, among them Escherichia coli; source PathBank
PG(16:1(9Z)/19:1(9Z)) => Ethanolamine; enzyme: Cardiolipin synthase C; found in 1 microbe, among them Escherichia coli; source PathBank
PE(16:0/16:0) => Ethanolamine; enzyme: Cardiolipin synthase C; found in 1 microbe, among them Escherichia coli; source PathBank
PG(14:0/19:0cycv8c) => Ethanolamine; enzyme: Cardiolipin synthase C; found in 1 microbe, among them Escherichia coli; source PathBank
PG(14:0/19:0cycv8c) => Glycerol; enzyme: Cardiolipin synthase A; found in 1 microbe, among them Escherichia coli; source PathBank
PE(15:0cycw5/16:1(9Z)) => Ethanolamine; enzyme: Cardiolipin synthase C; found in 1 microbe, among them Escherichia coli; source PathBank
PG(15:0cycw5/16:1(9Z)) => Glycerol; enzyme: Cardiolipin synthase A; found in 1 microbe, among them Escherichia coli; source PathBank
PE(15:0cyclo/17:0cycw7c) => Ethanolamine; enzyme: Cardiolipin synthase C; found in 1 microbe, among them Escherichia coli; source PathBank
PG(15:0cycw5/17:0cycw7) => Glycerol; enzyme: Cardiolipin synthase A; found in 1 microbe, among them Escherichia coli; source PathBank
PG(15:0cyclo/18:1(9Z)) => Ethanolamine; enzyme: Cardiolipin synthase C; found in 1 microbe, among them Escherichia coli; source PathBank